Diterpenoid biosynthesis (pathway)

ModelSEED model template for Gram-positive bacteria, version 7. Each reaction is followed by the functional roles that bring it into a model.

Geranylgeranyl diphosphate => PPi + H+ + Casbene (rxn01488; conditional)
Geranylgeranyl diphosphate <=> Copalyl diphosphate (rxn01490; conditional)
Copalyl diphosphate => PPi + H+ + ent-Kaurene (rxn03452; conditional)
NADPH + O2 + H+ + ent-Kaurene => H2O + NADP + Kaurenol (rxn04165; conditional)
NADPH + O2 + H+ + Kaurenol => 2 H2O + NADP + Kaurenal (rxn04166; conditional)
NADPH + O2 + Kaurenal => H2O + NADP + Kaurenic acid (rxn04167; conditional)
NADPH + O2 + H+ + Kaurenic acid => H2O + NADP + (-)-Kaur-16-en-7beta-ol-19-oic acid (rxn04168; conditional)
NADPH + O2 + H+ + (-)-Kaur-16-en-7beta-ol-19-oic acid => 2 H2O + NADP + Gibberellin A12 aldehyde (rxn04169; conditional)
NADPH + O2 + Gibberellin A12 aldehyde => H2O + NADP + Gibberellin A12 (rxn04171; conditional)
O2 + 2-Oxoglutarate + Gibberellin A12 => CO2 + Succinate + Gibberellin A15 open lactone (rxn04195; conditional)
O2 + 2-Oxoglutarate + Gibberellin A15 open lactone => H2O + CO2 + Succinate + Gibberellin A24 (rxn04196; conditional)
O2 + 2-Oxoglutarate + Gibberellin A24 => CO2 + Succinate + Gibberellin A36 (rxn04208; gapfilling)
O2 + 2-Oxoglutarate + Gibberellin 20 => CO2 + Succinate + Gibberellin 1 (rxn02158; conditional)
O2 + 2-Oxoglutarate + Gibberellin 1 => CO2 + Succinate + Gibberellin A8 (rxn02157; conditional)
O2 + 2-Oxoglutarate + Gibberellin 20 => CO2 + Succinate + Gibberellin A29 (rxn02699; conditional)
O2 + 2-Oxoglutarate + Gibberellin A53 => CO2 + Succinate + Gibberellin A44 diacid (rxn03453; conditional)
O2 + 2-Oxoglutarate + Gibberellin A44 diacid => H2O + CO2 + Succinate + Gibberellin 19 (rxn02697; conditional)
Geranylgeranyl diphosphate => PPi + H+ + Taxa-4,11-diene (rxn04179; conditional)
Acetyl-CoA + Taxa-4(20),11(12)-dien-5alpha-ol => CoA + Taxa-4(20),11(12)-dien-5alpha-yl acetate (rxn04180; conditional)
NADPH + O2 + H+ + Taxa-4(20),11(12)-dien-5alpha-yl acetate => H2O + NADP + 5alpha-Acetoxytaxa-4(20),11(12)-dien-10beta-ol (rxn04182; conditional)
NADPH + O2 + H+ + Taxa-4(20),11(12)-dien-5alpha-ol => H2O + NADP + Taxa-4(20),11(12)-dien-5alpha,13alpha-diol (rxn04181; conditional)
Benzoyl-CoA + 10-Deacetyl-2-debenzoylbaccatin III => CoA + 10-Deacetylbaccatin III (rxn04183; conditional)
Acetyl-CoA + 10-Deacetylbaccatin III => CoA + Baccatin III (rxn04184; conditional)
Baccatin III + beta-Phenylalanoyl-CoA => CoA + H+ + 3'-N-Debenzoyl-2'-deoxytaxol (rxn12021; conditional)
Geranylgeranyl diphosphate <=> syn-Copalyl diphosphate (rxn04185; conditional)
O2 + 2-Oxoglutarate + Gibberellin A9 => CO2 + Succinate + Gibberellin A4 (rxn04209; conditional)
O2 + 2-Oxoglutarate + Gibberellin A4 => CO2 + Succinate + Gibberellin A34 (rxn04211; conditional)
O2 + 2-Oxoglutarate + Gibberellin A9 => CO2 + Succinate + Gibberellin A51 (rxn04210; conditional)
Gibberellin 20 <=> 2 H+ + Gibberellin A5 (rxn04219; conditional)
Benzoyl-CoA + 3'-N-Debenzoyltaxol => CoA + H+ + Paclitaxel (rxn12020; conditional)
H2O + Geranylgeranyl diphosphate => PPi + H+ + Geranylgeraniol (rxn14009; conditional)
NAD + 3beta-Hydroxy-9beta-pimara-7,15-diene-19,6beta-olide <=> NADH + H+ + Momilactone A (rxn14153; conditional)
NADP + 3beta-Hydroxy-9beta-pimara-7,15-diene-19,6beta-olide <=> NADPH + H+ + Momilactone A (rxn14239; conditional)
NADPH + O2 + H+ + (-)-Kaur-16-en-7beta-ol-19-oic acid => H2O + NADP + 6beta,7beta-Dihydroxykaurenoic acid (rxn04170; conditional)
Copalyl diphosphate => PPi + H+ + (+)-Sandaracopimaradiene (rxn04174; conditional)
Copalyl diphosphate => PPi + H+ + Abietadiene (rxn04175; conditional)
Copalyl diphosphate => PPi + H+ + Levopimaradiene (rxn04176; conditional)
Copalyl diphosphate => PPi + H+ + Neoabietadiene (rxn04177; conditional)
Copalyl diphosphate => PPi + H+ + Palustradiene (rxn04178; conditional)